Proposed biosynthetic pathway for the calonolides a, b and c in C
Identification of candidate genes related to calanolide biosynthesis by transcriptome sequencing of Calophyllum brasiliense (Calophyllaceae). Hilda-Beatriz Gómez-Robledo, et al. BMC Plant Biol. 2016;16:177. PMC4986372, F6

Proposed biosynthetic pathway for the calonolides a, b and c in C. brasiliense
